Automatic matches of the figure's words to Homo sapiens gene names (unchecked): HK1, GPI, NUP214, NDC1, POM121, TPR

Caption: (A) A model of the human TCA cycle and glycolysis pathways drawn using the mEPN scheme. The insert shows a small section of the pathway demonstrating the different shapes and colours used to depict different classes of molecule and how different types of processes can be distinguished using differently labelled process nodes. This is a purely graphical model, but with parameterisation it could be used to run simulations of this pathway. (B) Depiction of the nuclear pore complex as an example of how the mEPN scheme can be used to represent large structures composed of multiple subunits. In all models constructed by us, standard nomenclature is used to define entities (e.g., Human Genome Nomenclature Committee [HGNC]-approved names for human proteins and genes) to remove ambiguity of what is being represented.
Paper: Modelling the Structure and Dynamics of Biological Pathways. Laura O’Hara, et al. PLoS Biol. 2016 Aug;14(8):e1002530. PMC4980033, F3
Pathway figure: Modelling the Structure and Dynamics of Biological Pathways
